UMP biosynthesis via salvage pathway in Staphylococcus aureus (strain MRSA252)

Class: Pyrimidine metabolism

Sub-pathway: UMP from uracil
Step 1 of 1: Uracil phosphoribosyltransferase, gene upp (SAR2200), UniProt Q6GEW3, EC 2.4.2.9
  UMP + diphosphate = 5-phospho-alpha-D-ribose 1-diphosphate + uracil [RHEA:13017]
  Cofactors: Mg(2+)
  Regulation: Allosterically activated by GTP.
  Function: Catalyzes the conversion of uracil and 5-phospho-alpha-D-ribose 1-diphosphate (PRPP) to UMP and diphosphate.
  Evidence for the pathway: by sequence model

Sub-pathway: UMP from uridine
Step 1 of 1: Uridine kinase, gene udk (SAR1690), UniProt Q6GG92, EC 2.7.1.48
  uridine + ATP = UMP + ADP + H(+) [RHEA:16825]
  cytidine + ATP = CMP + ADP + H(+) [RHEA:24674]
  Location: Cytoplasm
  Evidence for the pathway: by sequence model
